4-(beta-D-ribofuranosyl)hydroxybenzene 5'-phosphate (cpd31424) in ModelSEED biochemistry

formula C11H13O8P, charge -2, mass 304.193; SMILES O=P([O-])([O-])OC[C@H]1O[C@@H](c2ccc(O)cc2)[C@H](O)[C@@H]1O; InChIKey PXLPZQRJCCAXJV-DBIOUOCHSA-L

Synonyms: (1S)-1,4-anhydro-1-(4-hydroxyphenyl)-5-O-phosphonato-D-ribitol; 4-(beta-D-ribofuranosyl)phenol 5'-phosphate; beta-RAH-P

MetaCyc CPD-16964; ChEBI 82767

Formed in:
- H+ + PRPP + 4-Hydroxybenzoate => CO2 + PPi + 4-(beta-D-ribofuranosyl)hydroxybenzene 5'-phosphate (rxn42137, EC 2.4.2.54)
Consumed in:
- ATP + L-Aspartate + 4-(beta-D-ribofuranosyl)hydroxybenzene 5'-phosphate <=> ADP + Phosphate + 2 H+ + 4-(beta-D-ribofuranosyl)-N-succinylaminobenzene 5'-phosphate (rxn44206)